hsa-miR-188-5p
Homo sapiens, DIANA-TarBase

Experimentally supported targets (50):
ABI2 AKIRIN2 ARF6 ASF1A BICD2 CALR CD2AP CD47 CDC50A CLINT1 CPSF2 DDX3X DDX47 DMXL2 DRAM2 EIF1 EIF4A1 ENO1 FBXO3 FBXW7 GBE1 GLYR1 H3-3B IL6ST ITGAV
ITGB1 LIF NCOA3 NFAT5 NLRP1 NUFIP2 OAS3 PALM2AKAP2 PHF20 PNMA8B POU2AF1 RCOR3 RPS6KA3 SACS SERPINE1 SF3B1 SYNRG TAPBP TBP TGIF1 TPBG TRIP12 VEZF1 ZBTB38 ZMIZ1
